rhto: Biosynthesis of secondary metabolites (part 2 of 4)
Organism: Rhodotorula toruloides
555 reactions and 273 genes.

151. aspartate transaminase (r_0217), EC 2.6.1.1
   L-glutamate + oxaloacetate => 2-oxoglutarate + L-aspartate  (mitochondrion)
   Genes: RHTO_01027
   Note: Included by getModelFromHomology

152. L-erythro-4-hydroxyglutamate:2-oxoglutarate aminotransferase (r_0682), EC 2.6.1.1
   2-oxoglutarate + erythro-4-hydroxy-L-glutamic acid => 4-hydroxy-2-oxoglutarate + L-glutamate  (mitochondrion)
   Genes: RHTO_01027
   Note: Included by getModelFromHomology

153. glutamyl-tRNA synthetase (r_0480), EC 6.1.1.17
   ATP + L-glutamate + tRNA(Glu) => AMP + diphosphate + Glu-tRNA(Glu)  (mitochondrion)
   Genes: RHTO_08004
   Note: Included by getModelFromHomology

154. N-acteylglutamate synthase (r_0761), EC 2.3.1.1, 2.3.1.35
   acetyl-CoA + L-glutamate => CoA + H+ + N-acetyl-L-glutamate  (mitochondrion)
   Genes: RHTO_05134
   Note: Included by getModelFromHomology

155. acetylglutamate kinase (r_0115), EC 1.2.1.38, 2.7.2.8
   ATP + N-acetyl-L-glutamate => ADP + N-acetyl-L-gamma-glutamyl phosphate  (mitochondrion)
   Genes: RHTO_01392
   Note: Included by getModelFromHomology

156. N-acetyl-g-glutamyl-phosphate reductase (r_0759), EC 1.2.1.38, 2.7.2.8
   H+ + N-acetyl-L-gamma-glutamyl phosphate + NADPH => 2-acetamido-5-oxopentanoate + NADP(+) + phosphate  (mitochondrion)
   Genes: RHTO_01392
   Note: Included by getModelFromHomology

157. aldehyde dehydrogenase (acetylaldehyde, NADP) (r_0175), EC 1.2.1.5
   acetaldehyde + H2O + NADP(+) => acetate + 2 H+ + NADPH  (mitochondrion)
   Genes: RHTO_02062 or RHTO_04310 or RHTO_04425 or RHTO_05838
   Note: Included by getModelFromHomology

158. acetyl-CoA synthetase (r_0113), EC 6.2.1.1
   acetate + ATP + CoA => acetyl-CoA + AMP + diphosphate  (mitochondrion)
   Genes: RHTO_08027
   Note: Included by getModelFromHomology

159. 2-isopropylmalate synthase (r_0025), EC 2.3.3.13
   3-methyl-2-oxobutanoate + acetyl-CoA + H2O => 2-isopropylmalate + CoA + H+  (mitochondrion)
   Genes: RHTO_03109
   Note: Included by getModelFromHomology

160. acetyl-CoA C-acetyltransferase (r_0104), EC 2.3.1.9
   2 acetyl-CoA => acetoacetyl-CoA + CoA  (mitochondrion)
   Genes: RHTO_00476 or RHTO_02048 or RHTO_02848 or RHTO_07118
   Note: Included by getModelFromHomology

161. hydroxymethylglutaryl CoA synthase (r_0560), EC 2.3.3.10
   acetoacetyl-CoA + acetyl-CoA + H2O => 3-hydroxy-3-methylglutaryl-CoA + CoA + H+  (mitochondrion)
   Genes: RHTO_02305
   Note: Included by getModelFromHomology

162. acetyl-Coa carboxylase (r_0108), EC 6.3.4.14, 6.4.1.2
   acetyl-CoA + ATP + bicarbonate => ADP + H+ + malonyl-CoA + phosphate  (mitochondrion)
   Genes: RHTO_02004
   Note: Included by getModelFromHomology

163. citrate synthase (r_0300), EC 2.3.3.1
   acetyl-CoA + H2O + oxaloacetate => citrate + CoA + H+  (mitochondrion)
   Genes: RHTO_06406 or RHTO_06409
   Note: Included by getModelFromHomology

164. citrate to cis-aconitate(3-) (r_0302), EC 4.2.1.3
   citrate <=> cis-aconitate + H2O  (mitochondrion)
   Genes: RHTO_00539 or RHTO_08030
   Note: Included by getModelFromHomology

165. cis-aconitate(3-) to isocitrate (r_0280), EC 4.2.1.3
   cis-aconitate + H2O <=> isocitrate  (mitochondrion)
   Genes: RHTO_00539 or RHTO_08030
   Note: Included by getModelFromHomology

166. isocitrate dehydrogenase (NAD+) (r_0658), EC 1.1.1.41
   isocitrate + NAD => 2-oxoglutarate + CO2 + NADH  (mitochondrion)
   Genes: RHTO_01289 or RHTO_01290 or RHTO_06717
   Note: Included by getModelFromHomology

167. oxoglutarate dehydrogenase (lipoamide) (r_0832), EC 1.2.4.2, 1.8.1.4, 2.3.1.61
   2-oxoglutarate + H+ + lipoamide => CO2 + S(8)-succinyldihydrolipoamide  (mitochondrion)
   Genes: (RHTO_02312 and RHTO_07893 and RHTO_04225) or (RHTO_02312 and RHTO_07893 and RHTO_07860) or RHTO_07860
   Note: Included by getModelFromHomology

168. oxoglutarate dehydrogenase (dihydrolipoamide S-succinyltransferase) (r_0831), EC 1.2.4.2, 1.8.1.4, 2.3.1.61
   CoA + S(8)-succinyldihydrolipoamide => dihydrolipoamide + succinyl-CoA  (mitochondrion)
   Genes: (RHTO_02312 and RHTO_07893 and RHTO_04225) or (RHTO_02312 and RHTO_07893 and RHTO_07860) or RHTO_07860
   Note: Included by getModelFromHomology

169. glycine-cleavage complex (lipoamide) (r_0505), EC 1.2.4.2, 1.4.4.2, 1.8.1.4, 2.1.2.10, 2.3.1.61
   dihydrolipoamide + NAD => H+ + lipoamide + NADH  (mitochondrion)
   Genes: (RHTO_02312 and RHTO_07893 and RHTO_04225) or (RHTO_02312 and RHTO_07893 and RHTO_07860) or (RHTO_02808 and RHTO_01709 and RHTO_07893 and RHTO_06925) or RHTO_07860
   Note: Included by getModelFromHomology

170. glycine-cleavage complex (lipoamide) (r_0504), EC 1.4.4.2, 1.8.1.4, 2.1.2.10
   H+ + L-glycine + lipoamide => CO2 + S(8)-aminomethyldihydrolipoamide  (mitochondrion)
   Genes: RHTO_02808 and RHTO_01709 and RHTO_07893 and RHTO_06925
   Note: Included by getModelFromHomology

171. glycine-cleavage system (lipoamide) (r_0509), EC 1.4.4.2, 1.8.1.4, 2.1.2.10
   S(8)-aminomethyldihydrolipoamide + THF => 5,10-methylenetetrahydrofolate + ammonium + dihydrolipoamide  (mitochondrion)
   Genes: RHTO_02808 and RHTO_01709 and RHTO_07893 and RHTO_06925
   Note: Included by getModelFromHomology

172. 3-methyl-2-oxobutanoate hydroxymethyltransferase (r_0063), EC 2.1.2.11
   3-methyl-2-oxobutanoate + 5,10-methylenetetrahydrofolate + H2O => 2-dehydropantoate + THF  (mitochondrion)
   Genes: RHTO_06605
   Note: Included by getModelFromHomology

173. glycine cleavage system (r_0501), EC 1.4.4.2, 1.8.1.4, 2.1.2.10
   L-glycine + NAD + THF => 5,10-methylenetetrahydrofolate + ammonium + CO2 + NADH  (mitochondrion)
   Genes: RHTO_02808 and RHTO_01709 and RHTO_07893 and RHTO_06925
   Note: Included by getModelFromHomology

174. glycine hydroxymethyltransferase (r_0503), EC 2.1.2.1
   L-serine + THF <=> 5,10-methylenetetrahydrofolate + H2O + L-glycine  (mitochondrion)
   Genes: RHTO_04131
   Note: Included by getModelFromHomology

175. 5-aminolevulinate synthase (r_0081), EC 2.3.1.37
   H+ + L-glycine + succinyl-CoA => 5-aminolevulinate + CO2 + CoA  (mitochondrion)
   Genes: RHTO_02047
   Note: Included by getModelFromHomology

176. glycine-cleavage complex (lipoylprotein) (r_0506), EC 1.4.4.2, 1.8.1.4, 2.1.2.10
   H+ + L-glycine + lipoylprotein => CO2 + S(8)-aminomethyldihydrolipoylprotein  (mitochondrion)
   Genes: RHTO_02808 and RHTO_01709 and RHTO_07893 and RHTO_06925
   Note: Included by getModelFromHomology

177. glycine-cleavage complex (lipoylprotein) (r_0507), EC 1.4.4.2, 1.8.1.4, 2.1.2.10
   S(8)-aminomethyldihydrolipoylprotein + THF => 5,10-methylenetetrahydrofolate + ammonium + dihydrolipoylprotein  (mitochondrion)
   Genes: RHTO_02808 and RHTO_01709 and RHTO_07893 and RHTO_06925
   Note: Included by getModelFromHomology

178. glycine-cleavage complex (lipoylprotein) (r_0508), EC 1.4.4.2, 1.8.1.4, 2.1.2.10
   dihydrolipoylprotein + NAD => H+ + lipoylprotein + NADH  (mitochondrion)
   Genes: RHTO_02808 and RHTO_01709 and RHTO_07893 and RHTO_06925
   Note: Included by getModelFromHomology

179. succinate-CoA ligase (ADP-forming) (r_1022), EC 6.2.1.5
   ADP + phosphate + succinyl-CoA => ATP + CoA + succinate  (mitochondrion)
   Genes: RHTO_05264 and RHTO_01205
   Note: Included by getModelFromHomology

180. succinate dehydrogenase (ubiquinone-6) (r_1021), EC 1.3.5.1
   succinate + ubiquinone-6 <=> fumarate + ubiquinol-6  (mitochondrion)
   Genes: RHTO_00723 and RHTO_05714 and RHTO_00534 and RHTO_06068
   Note: Included by getModelFromHomology

181. fumarase (r_0451), EC 4.2.1.2
   fumarate + H2O <=> (S)-malate  (mitochondrion)
   Genes: RHTO_05746
   Note: Included by getModelFromHomology

182. malate dehydrogenase (r_0713), EC 1.1.1.37
   (S)-malate + NAD <=> H+ + NADH + oxaloacetate  (mitochondrion)
   Genes: RHTO_03745 or RHTO_04363
   Note: Included by getModelFromHomology

183. 2-methylcitrate synthase (r_0028), EC 2.3.3.1
   H2O + oxaloacetate + propionyl-CoA => 2-methylcitrate + CoA + H+  (mitochondrion)
   Genes: RHTO_06406 or RHTO_06409
   Note: Included by getModelFromHomology

184. valine transaminase, mitochondiral (r_1088), EC 2.6.1.42
   2-oxoglutarate + L-valine <=> 3-methyl-2-oxobutanoate + L-glutamate  (mitochondrion)
   Genes: RHTO_05760 or RHTO_08045
   Note: Included by getModelFromHomology

185. ornithine transacetylase (r_0818), EC 2.3.1.1, 2.3.1.35
   L-glutamate + N(2)-acetyl-L-ornithine => N-acetyl-L-glutamate + ornithine  (mitochondrion)
   Genes: RHTO_05134
   Note: Included by getModelFromHomology

186. isocitrate dehydrogenase (r_2131), EC 1.1.1.42
   isocitrate + NADP(+) => 2-oxoglutarate + CO2 + NADPH  (mitochondrion)
   Genes: RHTO_04315
   Note: Included by getModelFromHomology

187. aldehyde dehydrogenase (indole-3-acetaldehyde, NADP) (r_0178), EC 1.2.1.5
   H2O + indol-3-ylacetaldehyde + NADP(+) => 2 H+ + indole-3-acetate + NADPH  (mitochondrion)
   Genes: RHTO_02062 or RHTO_04310 or RHTO_04425 or RHTO_05838
   Note: Included by getModelFromHomology

188. 3-isopropylmalate dehydratase (r_0060), EC 4.2.1.33
   (2R,3S)-3-isopropylmalate <=> 2-isopropylmaleic acid + H2O  (cytoplasm)
   Genes: RHTO_07040
   Note: Included by getModelFromHomology

189. 3-isopropylmalate dehydrogenase (r_0061), EC 1.1.1.85
   (2R,3S)-3-isopropylmalate + NAD => (2S)-2-isopropyl-3-oxosuccinate + H+ + NADH  (cytoplasm)
   Genes: RHTO_07196
   Note: Included by getModelFromHomology

190. 2-oxo-4-methyl-3-carboxypentanoate decarboxylation (r_0029), EC 2.6.1.42
   (2S)-2-isopropyl-3-oxosuccinate + H+ => 4-methyl-2-oxopentanoate + CO2  (cytoplasm)
   Genes: RHTO_05760 or RHTO_08045
   Note: Included by getModelFromHomology

191. 4-hydroxy-L-threonine synthase (r_0069), EC 4.2.3.1
   4-(phosphonooxy)-L-threonine + H2O => 4-hydroxy-L-threonine + phosphate  (cytoplasm)
   Genes: RHTO_03928
   Note: Included by getModelFromHomology

192. acetyl-CoA C-acyltransferase (palmitoyl-CoA) (r_0100), EC 2.3.1.16
   3-oxooctadecanoyl-CoA + CoA => acetyl-CoA + palmitoyl-CoA  (peroxisome)
   Genes: RHTO_00300 or RHTO_02848 or RHTO_07118
   Note: Included by getModelFromHomology

193. citrate synthase, peroxisomal (r_0301), EC 2.3.3.16
   acetyl-CoA + H2O + oxaloacetate => citrate + CoA + H+  (peroxisome)
   Genes: RHTO_06406 or RHTO_06409
   Note: Included by getModelFromHomology

194. malate synthase (r_0717), EC 2.3.3.9
   acetyl-CoA + glyoxylate + H2O => (S)-malate + CoA + H+  (peroxisome)
   Genes: RHTO_01459
   Note: Included by getModelFromHomology

195. malate dehydrogenase, peroxisomal (r_0715), EC 1.1.1.37
   (S)-malate + NAD <=> H+ + NADH + oxaloacetate  (peroxisome)
   Genes: RHTO_03745 or RHTO_04363
   Note: Included by getModelFromHomology

196. aspartate transaminase (r_0218), EC 2.6.1.1
   2-oxoglutarate + L-aspartate <=> L-glutamate + oxaloacetate  (peroxisome)
   Genes: RHTO_00425 or RHTO_01027
   Note: Included by getModelFromHomology

197. tyrosine transaminase (r_1065), EC 2.6.1.1
   3-(4-hydroxyphenyl)pyruvate + L-glutamate => 2-oxoglutarate + L-tyrosine  (peroxisome)
   Genes: RHTO_00425 or RHTO_01027
   Note: Included by getModelFromHomology

198. L-erythro-4-hydroxyglutamate:2-oxoglutarate aminotransferase (r_0683), EC 2.6.1.1
   2-oxoglutarate + erythro-4-hydroxy-L-glutamic acid => 4-hydroxy-2-oxoglutarate + L-glutamate  (peroxisome)
   Genes: RHTO_00425 or RHTO_01027
   Note: Included by getModelFromHomology

199. acyl-CoA oxidase (hexadecanoyl-CoA) (r_0123), EC 1.3.3.6
   oxygen + palmitoyl-CoA => hexadec-2-enoyl-CoA + hydrogen peroxide  (peroxisome)
   Genes: RHTO_03890
   Note: Included by getModelFromHomology

200. acetyl-CoA C-acyltransferase (tetracosanoyl-CoA) (r_0101), EC 2.3.1.16
   3-oxohexacosanoyl-CoA + CoA => acetyl-CoA + tetracosanoyl-CoA  (peroxisome)
   Genes: RHTO_00300 or RHTO_02848 or RHTO_07118
   Note: Included by getModelFromHomology

201. acyl-CoA oxidase (tetracosanoyl-CoA) (r_2241), EC 1.3.3.6
   oxygen + tetracosanoyl-CoA => hydrogen peroxide + trans-tetracos-2-enoyl-CoA  (peroxisome)
   Genes: RHTO_03890
   Note: Included by getModelFromHomology

202. acetyl-CoA C-acyltransferase (myristoyl-CoA) (r_0102), EC 2.3.1.16
   3-oxopalmitoyl-CoA + CoA => acetyl-CoA + myristoyl-CoA  (peroxisome)
   Genes: RHTO_00300 or RHTO_02848 or RHTO_07118
   Note: Included by getModelFromHomology

203. acyl-CoA oxidase (tetradecanoyl-CoA) (r_0125), EC 1.3.3.6
   myristoyl-CoA + oxygen => hydrogen peroxide + trans-tetradec-2-enoyl-CoA  (peroxisome)
   Genes: RHTO_03890
   Note: Included by getModelFromHomology

204. acetyl-CoA C-acyltransferase (lauroyl-CoA) (r_0105), EC 2.3.1.16
   3-oxotetradecanoyl-CoA + CoA => acetyl-CoA + lauroyl-CoA  (peroxisome)
   Genes: RHTO_00300 or RHTO_02848 or RHTO_07118
   Note: Included by getModelFromHomology

205. acyl-CoA oxidase (dodecanoyl-CoA) (r_0121), EC 1.3.3.6
   lauroyl-CoA + oxygen => hydrogen peroxide + trans-dodec-2-enoyl-CoA  (peroxisome)
   Genes: RHTO_03890
   Note: Included by getModelFromHomology

206. acetyl-CoA C-acyltransferase (octanoyl-CoA) (r_0106), EC 2.3.1.16
   3-oxodecanoyl-CoA + CoA => acetyl-CoA + octanoyl-CoA  (peroxisome)
   Genes: RHTO_00300 or RHTO_02848 or RHTO_07118
   Note: Included by getModelFromHomology

207. acyl-CoA oxidase (octanoyl-CoA) (r_2238), EC 1.3.3.6
   octanoyl-CoA + oxygen => hydrogen peroxide + trans-oct-2-enoyl-CoA  (peroxisome)
   Genes: RHTO_03890
   Note: Included by getModelFromHomology

208. acetyl-CoA C-acyltransferase (decanoyl-CoA) (r_0107), EC 2.3.1.16
   3-oxolauroyl-CoA + CoA => acetyl-CoA + decanoyl-CoA  (peroxisome)
   Genes: RHTO_00300 or RHTO_02848 or RHTO_07118
   Note: Included by getModelFromHomology

209. acyl-CoA oxidase (decanoyl-CoA) (r_0120), EC 1.3.3.6
   decanoyl-CoA + oxygen => hydrogen peroxide + trans-dec-2-enoyl-CoA  (peroxisome)
   Genes: RHTO_03890
   Note: Included by getModelFromHomology

210. peroxisomal acyl-CoA thioesterase (r_0844), EC 3.1.2.2
   decanoyl-CoA + H2O => CoA + decanoate + H+  (peroxisome)
   Genes: RHTO_01116
   Note: Identified from homology, manual curation

211. acetyl-CoA synthetase nuclear (r_0114), EC 6.2.1.1
   acetate + ATP + CoA => acetyl-CoA + AMP + diphosphate  (nucleus)
   Genes: RHTO_08027
   Note: Included by getModelFromHomology

212. acyl-CoA oxidase (hexacosanoyl-CoA) (r_0122), EC 1.3.3.6
   hexacosanoyl-CoA + oxygen => hydrogen peroxide + trans-hexacos-2-enoyl-CoA  (peroxisome)
   Genes: RHTO_03890
   Note: Included by getModelFromHomology

213. adenosine monophosphate deaminase (r_0143), EC 3.5.4.6
   AMP + H+ + H2O => ammonium + IMP  (cytoplasm)
   Genes: RHTO_00810
   Note: Included by getModelFromHomology

214. adenylate kinase (r_0148), EC 2.7.4.3
   AMP + ATP => 2 ADP  (cytoplasm)
   Genes: RHTO_02749 or RHTO_03117 or RHTO_04701
   Note: Included by getModelFromHomology

215. adenylate kinase (r_0149), EC 2.7.4.10
   AMP + ATP => 2 ADP  (mitochondrion)
   Genes: RHTO_02749 or RHTO_03117
   Note: Included by getModelFromHomology

216. adenylate kinase (GTP) (r_0150), EC 2.7.4.10
   AMP + GTP <=> ADP + GDP  (mitochondrion)
   Genes: RHTO_02749 or RHTO_03117
   Note: Included by getModelFromHomology

217. mitochondrial alcohol dehydrogenase (r_0165), EC 1.1.1.1
   acetaldehyde + H+ + NADH => ethanol + NAD  (mitochondrion)
   Genes: RHTO_03062 or RHTO_03098 or RHTO_04708
   Note: Included by getModelFromHomology

218. aldehyde dehydrogenase (2-methylbutanol, NAD) (r_0167), EC 1.1.1.1
   2-methylbutanal + H+ + NADH => 2-methylbutanol + NAD  (mitochondrion)
   Genes: RHTO_03062 or RHTO_03098 or RHTO_04708
   Note: Included by getModelFromHomology

219. aldehyde dehydrogenase (2-phenylethanol, NAD) (r_0169), EC 1.1.1.-, 1.1.1.1, 1.1.1.284
   H+ + NADH + phenylacetaldehyde => 2-phenylethanol + NAD  (cytoplasm)
   Genes: RHTO_03062 or RHTO_03098 or RHTO_03559
   Note: Included by getModelFromHomology

220. aldehyde dehydrogenase (2-phenylethanol, NAD) (r_0170), EC 1.1.1.1
   H+ + NADH + phenylacetaldehyde => 2-phenylethanol + NAD  (mitochondrion)
   Genes: RHTO_03062 or RHTO_03098 or RHTO_04708
   Note: Included by getModelFromHomology

221. aldehyde dehydrogenase (2-phenylethanol, NADP) (r_0171), EC 1.1.1.2
   H+ + NADPH + phenylacetaldehyde => 2-phenylethanol + NADP(+)  (cytoplasm)
   Genes: RHTO_01922 or RHTO_01930 or RHTO_07249 or RHTO_07889
   Note: Included by getModelFromHomology

222. aldehyde dehydrogenase (3-aminopropanal, NAD) (r_0172), EC 1.2.1.3
   3-aminopropanal + H2O + NAD => beta-alanine + 2 H+ + NADH  (cytoplasm)
   Genes: RHTO0S_21e01882g or RHTO_04310 or RHTO_04425 or RHTO_05680 or RHTO_05838
   Note: Included by getModelFromHomology

223. aldehyde dehydrogenase (acetylaldehyde, NAD) (r_0174), EC 1.2.1.5
   acetaldehyde + H2O + NAD => acetate + 2 H+ + NADH  (mitochondrion)
   Genes: RHTO_02062 or RHTO_04310 or RHTO_04425 or RHTO_05838
   Note: Included by getModelFromHomology

224. aldehyde dehydrogenase (indole-3-acetaldehyde, NAD) (r_0176), EC 1.2.1.5
   H2O + indol-3-ylacetaldehyde + NAD => 2 H+ + indole-3-acetate + NADH  (mitochondrion)
   Genes: RHTO_02062 or RHTO_04310 or RHTO_04425 or RHTO_05838
   Note: Included by getModelFromHomology

225. aldehyde dehydrogenase (isoamyl alcohol, NAD) (r_0180), EC 1.1.1.1
   3-methylbutanal + H+ + NADH => isoamylol + NAD  (mitochondrion)
   Genes: RHTO_03062 or RHTO_03098 or RHTO_04708
   Note: Included by getModelFromHomology

226. aldehyde dehydrogenase (isobutyl alcohol, NAD) (r_0183), EC 1.1.1.1
   H+ + isobutyraldehyde + NADH => isobutanol + NAD  (mitochondrion)
   Genes: RHTO_03062 or RHTO_03098 or RHTO_04708
   Note: Included by getModelFromHomology

227. aldehyde dehydrogenase (phenylacetaldehyde, NAD) (r_0185), EC 1.2.1.3
   H2O + NAD + phenylacetaldehyde => 2 H+ + NADH + phenylacetic acid  (cytoplasm)
   Genes: RHTO_04310 or RHTO_04425 or RHTO_05838
   Note: Included by getModelFromHomology

228. aldehyde dehydrogenase (tryptophol, NAD) (r_0187), EC 1.1.1.1
   H+ + indol-3-ylacetaldehyde + NADH => NAD + tryptophol  (mitochondrion)
   Genes: RHTO_03062 or RHTO_03098 or RHTO_04708
   Note: Included by getModelFromHomology

229. Aminobutyraldehyde dehydrogenase (r_0201), EC 1.2.1.5
   4-aminobutanal + H2O + NAD => gamma-aminobutyrate + 2 H+ + NADH  (mitochondrion)
   Genes: RHTO_02062 or RHTO_04310 or RHTO_04425 or RHTO_05838
   Note: Included by getModelFromHomology

230. C-5 sterol desaturase (r_0242), EC 1.14.19.20
   episterol + H+ + NADPH + oxygen => ergosta-5,7,24(28)-trien-3beta-ol + 2 H2O + NADP(+)  (cytoplasm)
   Genes: RHTO_05229
   Note: Included by getModelFromHomology

231. catalase (r_0255), EC 1.11.1.6
   2 hydrogen peroxide => 2 H2O + oxygen  (cytoplasm)
   Genes: RHTO_01370
   Note: Included by getModelFromHomology

232. catalase (r_0256), EC 1.11.1.6
   2 hydrogen peroxide => 2 H2O + oxygen  (peroxisome)
   Genes: RHTO_01370 or RHTO_02929
   Note: Included by getModelFromHomology

233. cis-prenyltransferase step 01 (r_0281), EC 2.5.1.87
   farnesyl diphosphate + isopentenyl diphosphate => diphosphate + geranylgeranyl diphosphate  (lipid particle)
   Genes: RHTO_05050
   Note: Included by getModelFromHomology

234. cis-prenyltransferase step 02 (r_0282), EC 2.5.1.87
   geranylgeranyl diphosphate + isopentenyl diphosphate => diphosphate + pentaprenyl diphosphate  (lipid particle)
   Genes: RHTO_05050
   Note: Included by getModelFromHomology

235. cis-prenyltransferase step 03 (r_0283), EC 2.5.1.87
   isopentenyl diphosphate + pentaprenyl diphosphate => diphosphate + hexaprenyl diphosphate  (lipid particle)
   Genes: RHTO_05050
   Note: Included by getModelFromHomology

236. cis-prenyltransferase step 04 (r_0284), EC 2.5.1.87
   hexaprenyl diphosphate + isopentenyl diphosphate => diphosphate + heptaprenyl diphosphate  (lipid particle)
   Genes: RHTO_05050
   Note: Included by getModelFromHomology

237. cis-prenyltransferase step 05 (r_0285), EC 2.5.1.87
   heptaprenyl diphosphate + isopentenyl diphosphate => diphosphate + octaprenyl diphosphate  (lipid particle)
   Genes: RHTO_05050
   Note: Included by getModelFromHomology

238. cis-prenyltransferase step 06 (r_0286), EC 2.5.1.87
   isopentenyl diphosphate + octaprenyl diphosphate => diphosphate + nonaprenyl diphosphate  (lipid particle)
   Genes: RHTO_05050
   Note: Included by getModelFromHomology

239. cis-prenyltransferase step 07 (r_0287), EC 2.5.1.87
   isopentenyl diphosphate + nonaprenyl diphosphate => decaprenyl diphosphate + diphosphate  (lipid particle)
   Genes: RHTO_05050
   Note: Included by getModelFromHomology

240. cis-prenyltransferase step 08 (r_0288), EC 2.5.1.87
   decaprenyl diphosphate + isopentenyl diphosphate => diphosphate + undecaprenyl diphosphate  (lipid particle)
   Genes: RHTO_05050
   Note: Included by getModelFromHomology

241. cis-prenyltransferase step 09 (r_0289), EC 2.5.1.87
   isopentenyl diphosphate + undecaprenyl diphosphate => diphosphate + dodecaprenyl diphosphate  (lipid particle)
   Genes: RHTO_05050
   Note: Included by getModelFromHomology

242. cis-prenyltransferase step 10 (r_0290), EC 2.5.1.87
   dodecaprenyl diphosphate + isopentenyl diphosphate => diphosphate + tridecaprenyl diphosphate  (lipid particle)
   Genes: RHTO_05050
   Note: Included by getModelFromHomology

243. cis-prenyltransferase step 11 (r_0291), EC 2.5.1.87
   isopentenyl diphosphate + tridecaprenyl diphosphate => diphosphate + tetradecaprenyl diphosphate  (lipid particle)
   Genes: RHTO_05050
   Note: Included by getModelFromHomology

244. cis-prenyltransferase step 12 (r_0292), EC 2.5.1.87
   isopentenyl diphosphate + tetradecaprenyl diphosphate => diphosphate + pentadecaprenyl diphosphate  (lipid particle)
   Genes: RHTO_05050
   Note: Included by getModelFromHomology

245. cis-prenyltransferase step 13 (r_0293), EC 2.5.1.87
   isopentenyl diphosphate + pentadecaprenyl diphosphate => diphosphate + hexadecaprenyl diphosphate  (lipid particle)
   Genes: RHTO_05050
   Note: Included by getModelFromHomology

246. cis-prenyltransferase step 14 (r_0294), EC 2.5.1.87
   hexadecaprenyl diphosphate + isopentenyl diphosphate <=> diphosphate + heptadecaprenyl diphosphate  (lipid particle)
   Genes: RHTO_05050
   Note: Included by getModelFromHomology

247. cis-prenyltransferase step 15 (r_0295), EC 2.5.1.87
   heptadecaprenyl diphosphate + isopentenyl diphosphate <=> diphosphate + octadecaprenyl diphosphate  (lipid particle)
   Genes: RHTO_05050
   Note: Included by getModelFromHomology

248. cis-prenyltransferase step 16 (r_0296), EC 2.5.1.87
   isopentenyl diphosphate + octadecaprenyl diphosphate => diphosphate + nonadecaprenyl diphosphate  (lipid particle)
   Genes: RHTO_05050
   Note: Included by getModelFromHomology

249. cis-prenyltransferase step 17 (r_0297), EC 2.5.1.87
   isopentenyl diphosphate + nonadecaprenyl diphosphate => diphosphate + icosaprenyl diphosphate  (lipid particle)
   Genes: RHTO_05050
   Note: Included by getModelFromHomology

250. cis-prenyltransferase step 18 (r_0298), EC 2.5.1.87
   icosaprenyl diphosphate + isopentenyl diphosphate => diphosphate + henicosaprenyl diphosphate  (lipid particle)
   Genes: RHTO_05050
   Note: Included by getModelFromHomology

251. cis-prenyltransferase step 19 (r_0299), EC 2.5.1.87
   henicosaprenyl diphosphate + isopentenyl diphosphate => diphosphate + docosaprenyl diphosphate  (lipid particle)
   Genes: RHTO_05050
   Note: Included by getModelFromHomology

252. citrate to cis-aconitate(3-), cytoplasmic (r_0303), EC 4.2.1.3
   citrate <=> cis-aconitate + H2O  (cytoplasm)
   Genes: RHTO_00539 or RHTO_08030
   Note: Included by getModelFromHomology

253. cis-aconitate(3-) to isocitrate (r_2305), EC 4.2.1.3
   cis-aconitate + H2O <=> isocitrate  (cytoplasm)
   Genes: RHTO_00539 or RHTO_08030
   Note: Included by getModelFromHomology

254. isocitrate lyase (r_0662), EC 4.1.3.1, 4.1.3.30
   isocitrate => glyoxylate + succinate  (cytoplasm)
   Genes: RHTO_03507 or RHTO_05768
   Note: Included by getModelFromHomology

255. cysteine synthase (r_0312), EC 2.5.1.47, 2.5.1.49
   hydrogen sulfide + O-acetyl-L-serine => acetate + H+ + L-cysteine  (cytoplasm)
   Genes: RHTO_02616
   Note: Included by getModelFromHomology

256. cystathionine gamma-synthase (r_0311), EC 2.5.1.48
   L-cysteine + O-acetyl-L-homoserine => acetate + H+ + L-cystathionine  (cytoplasm)
   Genes: RHTO_00815
   Note: Included by getModelFromHomology

257. cystathionine b-lyase (r_0308), EC 4.4.1.8
   H2O + L-cystathionine => ammonium + L-homocysteine + pyruvate  (cytoplasm)
   Genes: RHTO_02122
   Note: Included by getModelFromHomology

258. 5-methyltetrahydropteroyltriglutamate-homocysteine S-methyltransferase (r_0085), EC 2.1.1.14
   5-methyltetrahydropteroyltri-L-glutamic acid + L-homocysteine => L-methionine + tetrahydropteroyltri-L-glutamic acid  (cytoplasm)
   Genes: RHTO_07691
   Note: Included by getModelFromHomology

259. methionine adenosyltransferase (r_0726), EC 2.5.1.6
   ATP + H2O + L-methionine => diphosphate + phosphate + S-adenosyl-L-methionine  (cytoplasm)
   Genes: RHTO_07080
   Note: Included by getModelFromHomology

260. homocysteine S-methyltransferase (r_0544), EC 2.1.1.10
   L-homocysteine + S-adenosyl-L-methionine => H+ + L-methionine + S-adenosyl-L-homocysteine  (cytoplasm)
   Genes: RHTO_00071
   Note: Included by getModelFromHomology

261. S-adenosyl-methionine delta-24-sterol-c-methyltransferase (r_0986), EC 2.1.1.41
   S-adenosyl-L-methionine + zymosterol => fecosterol + H+ + S-adenosyl-L-homocysteine  (cytoplasm)
   Genes: RHTO_00856
   Note: Included by getModelFromHomology

262. uroporphyrinogen methyltransferase (r_1082), EC 2.1.1.107
   2 S-adenosyl-L-methionine + uroporphyrinogen III => H+ + precorrin-2 + 2 S-adenosyl-L-homocysteine  (cytoplasm)
   Genes: RHTO_07676
   Note: Included by getModelFromHomology

263. sirohydrochlorin dehydrogenase (r_0998), EC 1.3.1.76, 4.99.1.4
   NAD + precorrin-2 => H+ + NADH + sirohydrochlorin  (cytoplasm)
   Genes: RHTO_01915
   Note: Included by getModelFromHomology

264. sirohydrochlorin ferrochetalase (r_0999), EC 1.3.1.76, 4.99.1.4
   iron(2+) + sirohydrochlorin => 3 H+ + siroheme  (cytoplasm)
   Genes: RHTO_01915
   Note: Included by getModelFromHomology

265. methionine synthase (r_0727), EC 2.1.1.14
   5-methyltetrahydrofolate + L-homocysteine => H+ + L-methionine + THF  (cytoplasm)
   Genes: RHTO_07691
   Note: Included by getModelFromHomology

266. formaldehyde dehydrogenase (r_0443), EC 1.1.1.-, 1.1.1.1, 1.1.1.284
   formaldehyde + glutathione + NAD => H+ + NADH + S-formylglutathione  (cytoplasm)
   Genes: RHTO_03559
   Note: Included by getModelFromHomology

267. glucan 1,4-alpha-glucosidase (r_0463), EC 2.4.1.25, 3.2.1.33
   glycogen + H2O => D-glucose  (cytoplasm)
   Genes: RHTO_05039
   Note: Included by getModelFromHomology

268. hexokinase (D-glucose:ATP) (r_0534), EC 2.7.1.1, 2.7.1.2
   ATP + D-glucose => ADP + D-glucose 6-phosphate + H+  (cytoplasm)
   Genes: RHTO_06072 or RHTO_06870
   Note: Included by getModelFromHomology

269. phosphoglucomutase (r_0888), EC 5.4.2.2
   D-glucose 6-phosphate <=> D-glucose 1-phosphate  (cytoplasm)
   Genes: RHTO_07820
   Note: Included by getModelFromHomology

270. glutamate-5-semialdehyde dehydrogenase (r_0473), EC 1.2.1.41
   H+ + L-gamma-glutamyl phosphate + NADPH => L-glutamic 5-semialdehyde + NADP(+) + phosphate  (cytoplasm)
   Genes: RHTO_05993
   Note: Included by getModelFromHomology

271. glycogen phosphorylase (r_0511), EC 2.4.1.1
   glycogen + phosphate => D-glucose 1-phosphate  (cytoplasm)
   Genes: RHTO_01053
   Note: Included by getModelFromHomology

272. GTP cyclohydrolase II (r_0525), EC 3.5.4.25
   GTP + 3 H2O => 2,5-diamino-4-hydroxy-6-(5-phosphoribosylamino)pyrimidine + diphosphate + formate + 2 H+  (cytoplasm)
   Genes: RHTO_04953
   Note: Included by getModelFromHomology

273. hexokinase (D-fructose:ATP) (r_0533), EC 2.7.1.1
   ATP + D-fructose => ADP + D-fructose 6-phosphate + H+  (cytoplasm)
   Genes: RHTO_06072 or RHTO_06870
   Note: Included by getModelFromHomology

274. hexokinase (D-mannose:ATP) (r_0535), EC 2.7.1.1
   ATP + D-mannose => ADP + D-mannose 6-phosphate + H+  (cytoplasm)
   Genes: RHTO_06072 or RHTO_06870
   Note: Included by getModelFromHomology

275. phosphomannomutase (r_0902), EC 5.4.2.8
   D-mannose 1-phosphate <=> D-mannose 6-phosphate  (cytoplasm)
   Genes: RHTO_04193
   Note: Included by getModelFromHomology

276. isocitrate dehydrogenase (NADP+), peroxisomal (r_0661), EC 1.1.1.42
   isocitrate + NADP(+) => 2-oxoglutarate + CO2 + NADPH  (peroxisome)
   Genes: RHTO_04315
   Note: Included by getModelFromHomology

277. itaconate-CoA ligase (ADP-forming) (r_0668), EC 6.2.1.5
   ATP + CoA + itaconate <=> ADP + itaconyl-CoA + phosphate  (mitochondrion)
   Genes: RHTO_05264 and RHTO_01205
   Note: Included by getModelFromHomology

278. L-allo-threonine aldolase (r_0675), EC 4.1.2.48
   L-allothreonine => acetaldehyde + L-glycine  (cytoplasm)
   Genes: RHTO_04175 or RHTO_05159
   Note: Included by getModelFromHomology

279. L-hydroxyproline reductase (NADP) (r_0687), EC 1.5.1.2
   1-pyrroline-3-hydroxy-5-carboxylic acid + 2 H+ + NADPH => L-proline + NADP(+)  (cytoplasm)
   Genes: RHTO_04419
   Note: Included by getModelFromHomology

280. L-serine deaminase (r_0689), EC 4.3.1.17, 4.3.1.19
   L-serine => ammonium + pyruvate  (cytoplasm)
   Genes: RHTO_04169
   Note: Included by getModelFromHomology

281. L-threonine deaminase (r_0693), EC 4.3.1.19
   L-threonine => 2-oxobutanoate + ammonium  (mitochondrion)
   Genes: RHTO_06004
   Note: Included by getModelFromHomology

282. 2-aceto-2-hydroxybutanoate synthase (r_0016), EC 2.2.1.6
   2-oxobutanoate + H+ + pyruvate => (S)-2-acetyl-2-hydroxybutanoate + CO2  (mitochondrion)
   Genes: (RHTO_03988 and RHTO_03298) or RHTO_03298
   Note: Included by getModelFromHomology

283. ketol-acid reductoisomerase (2-aceto-2-hydroxybutanoate) (r_0669), EC 1.1.1.86
   (S)-2-acetyl-2-hydroxybutanoate + H+ + NADPH => (2R,3R)-2,3-dihydroxy-3-methylpentanoate + NADP(+)  (mitochondrion)
   Genes: RHTO_04566
   Note: Included by getModelFromHomology

284. dihydroxy-acid dehydratase (2,3-dihydroxy-3-methylpentanoate) (r_0353), EC 4.2.1.9
   (2R,3R)-2,3-dihydroxy-3-methylpentanoate => (S)-3-methyl-2-oxopentanoate + H2O  (mitochondrion)
   Genes: RHTO_06694 or RHTO_08062
   Note: Included by getModelFromHomology

285. lanosterol synthase (r_0698), EC 5.4.99.7
   (S)-2,3-epoxysqualene => lanosterol  (cytoplasm)
   Genes: RHTO_04192
   Note: Included by getModelFromHomology

286. cytochrome P450 lanosterol 14-alpha-demethylase (NADP) (r_0317), EC 1.14.13.70, 1.6.2.4
   2 H+ + lanosterol + 3 NADPH + 3 oxygen => 4,4-dimethyl-5alpha-cholesta-8,14,24-trien-3beta-ol + formate + 4 H2O + 3 NADP(+)  (cytoplasm)
   Genes: RHTO_03865 and RHTO_06309
   Note: Included by getModelFromHomology

287. C-14 sterol reductase (r_0231), EC 1.3.1.70
   4,4-dimethyl-5alpha-cholesta-8,14,24-trien-3beta-ol + H+ + NADPH => 14-demethyllanosterol + NADP(+)  (cytoplasm)
   Genes: RHTO_02033
   Note: Included by getModelFromHomology

288. mannose-1-phosphate guanylyltransferase (r_0722), EC 2.7.7.13
   D-mannose 1-phosphate + GTP + H+ => diphosphate + GDP-alpha-D-mannose  (cytoplasm)
   Genes: RHTO0S_05e02982g or RHTO_02463
   Note: Included by getModelFromHomology

289. methylisocitrate lyase (r_0734), EC 4.1.3.30
   (2S,3R)-3-hydroxybutane-1,2,3-tricarboxylic acid => pyruvate + succinate  (mitochondrion)
   Genes: RHTO_03507 or RHTO_05768
   Note: Included by getModelFromHomology

290. acetolactate synthase (r_0097), EC 2.2.1.6
   H+ + 2 pyruvate => 2-acetyllactic acid + CO2  (mitochondrion)
   Genes: (RHTO_03988 and RHTO_03298) or RHTO_03298
   Note: Included by getModelFromHomology

291. acetohydroxy acid isomeroreductase (r_0096), EC 1.1.1.86
   2-acetyllactic acid + H+ + NADPH => (R)-2,3-dihydroxy-3-methylbutanoate + NADP(+)  (mitochondrion)
   Genes: RHTO_04566
   Note: Included by getModelFromHomology

292. dihydroxy-acid dehydratase (2,3-dihydroxy-3-methylbutanoate) (r_0352), EC 4.2.1.9
   (R)-2,3-dihydroxy-3-methylbutanoate => 3-methyl-2-oxobutanoate + H2O  (mitochondrion)
   Genes: RHTO_06694 or RHTO_08062
   Note: Included by getModelFromHomology

293. pyruvate dehydrogenase (r_0961), EC 1.2.4.1, 1.8.1.4, 2.3.1.12
   CoA + NAD + pyruvate => acetyl-CoA + CO2 + NADH  (mitochondrion)
   Genes: (RHTO_07250 and RHTO_01852 and RHTO_07893 and RHTO_01754 and RHTO_03543) or RHTO_03059
   Note: Included by getModelFromHomology

294. nucleoside diphosphate kinase (r_0796), EC 2.7.4.6
   ATP + dADP => ADP + dATP  (cytoplasm)
   Genes: RHTO_03292
   Note: Included by getModelFromHomology

295. nucleoside diphosphate kinase (r_0797), EC 2.7.4.6
   ATP + dCDP => ADP + dCTP  (cytoplasm)
   Genes: RHTO_03292
   Note: Included by getModelFromHomology

296. nucleoside diphosphate kinase (r_0798), EC 2.7.4.6
   ATP + dGDP => ADP + dGTP  (cytoplasm)
   Genes: RHTO_03292
   Note: Included by getModelFromHomology

297. nucleoside diphosphate kinase (r_0799), EC 2.7.4.6
   ATP + dTDP => ADP + dTTP  (cytoplasm)
   Genes: RHTO_03292
   Note: Included by getModelFromHomology

298. nucleoside diphosphate kinase (r_0800), EC 2.7.4.6
   ATP + GDP => ADP + GTP  (cytoplasm)
   Genes: RHTO_03292
   Note: Included by getModelFromHomology

299. nucleoside diphosphate kinase (r_0801), EC 2.7.4.6
   ATP + IDP => ADP + ITP  (cytoplasm)
   Genes: RHTO_03292
   Note: Included by getModelFromHomology

300. nucleoside diphosphate kinase (r_0802), EC 2.7.4.6
   ATP + dIDP <=> ADP + dITP  (cytoplasm)
   Genes: RHTO_03292
   Note: Included by getModelFromHomology

301. nucleoside diphosphate kinase (r_0803), EC 2.7.4.6
   ATP + dUDP <=> ADP + dUTP  (cytoplasm)
   Genes: RHTO_03292
   Note: Included by getModelFromHomology

302. nucleoside-diphosphate kinase (ATP:UDP) (r_0811), EC 2.7.4.6
   ATP + UDP => ADP + UTP  (cytoplasm)
   Genes: RHTO_03292
   Note: Included by getModelFromHomology

303. O-acetylhomoserine (thiol)-lyase (r_0812), EC 2.5.1.47, 2.5.1.49
   methanethiol + O-acetyl-L-homoserine => acetate + H+ + L-methionine  (cytoplasm)
   Genes: RHTO_02616
   Note: Included by getModelFromHomology

304. O-acetylhomoserine (thiol)-lyase (r_0813), EC 2.5.1.47, 2.5.1.49
   hydrogen sulfide + O-acetyl-L-homoserine => acetate + H+ + L-homocysteine  (cytoplasm)
   Genes: RHTO_02616
   Note: Included by getModelFromHomology

305. porphobilinogen synthase (r_0935), EC 4.2.1.24
   2 5-aminolevulinate => H+ + 2 H2O + porphobilinogen  (cytoplasm)
   Genes: RHTO_04450
   Note: Included by getModelFromHomology